MNXR124049: reaction in the MetaNetX namespace

Reaction: L-glyceraldehyde 3-phosphate [side 1] = L-glyceraldehyde 3-phosphate [side 2]
Mass and charge balanced. Transport between compartments.
Compounds:
- L-glyceraldehyde 3-phosphate (MNXM18911; chebi:48932), C3H7O6P, charge 0, SMILES O=C[C@@H](O)COP(=O)(O)O

The same reaction in each source database:
- MetaCyc TRANS-RXN0-535: L-glyceraldehyde 3-phosphate [outside] => L-glyceraldehyde 3-phosphate [inside]
- ModelSEED rxn44720: L-GAP [outside] = L-GAP [inside]
